Differential transcriptional activation of the Adamts-1 and Cox-2 genes in response to VEGF, Ang-II, TNFA, and IL-1B
C/EBPβ and Nuclear Factor of Activated T Cells Differentially Regulate Adamts-1 Induction by Stimuli Associated with Vascular Remodeling. Jorge Oller, et al. Mol Cell Biol. 2015 Oct;35(19):3409-3422. PMC4561726, F13

Differential transcriptional activation of the Adamts-1 and Cox-2 genes in response to VEGF, Ang-II, TNF-α, and IL-1β. The model shown represents the differential regulation of the Adamts-1 and Cox-2 promoters by the NFAT and C/EBPβ transcription factors during the stimulation of vascular cells by these factors. VEGF-induced upregulation of Adamts-1 and Cox-2 gene expression requires activation of the CN/NFAT signal transduction pathway. Although Ang-II also triggers the activation of CN-dependent signaling, Adamts-1 expression in response to Ang-II is mediated not by this pathway but instead by activation of C/EBPβ signaling. However, Ang-II-induced upregulation of Cox-2 requires activation of both the NFAT and C/EBPβ signaling pathways. Inflammatory stimuli induce Adamts-1 and Cox-2 upregulation via a molecular mechanisms that involves activation of C/EBPβ but not CN signaling.
